MNXR172418: reaction in the MetaNetX namespace

Reaction: mTOR_Raptor (MNXM1099886) + PRAS40 (MNXM1099896) = mTOR_Raptor_PRAS40 (MNXM1099897)
Not balanced or not checked.
Compounds:
- mTOR_Raptor (MNXM1099886; sabiorkM:30425)
- PRAS40 (MNXM1099896; sabiorkM:30437)
- mTOR_Raptor_PRAS40 (MNXM1099897; sabiorkM:30438)

The same reaction in each source database:
- SABIO-RK 14572: mTOR_Raptor + PRAS40 = mTOR_Raptor_PRAS40
